Ortholog: iron complex transport system substrate-binding protein
KEGG ortholog K02016
Symbol: ABC.FEV.S

## Functional classification
- KEGG Orthology (KO) > Brite Hierarchies > Protein families: signaling and cellular processes > Transporters
- Transporters > ABC transporters, prokaryotic type > Metallic cation, iron-siderophore and vitamin B12 transporters > Iron complex transporter

## Genes in model organisms
- Bacillus subtilis subsp. subtilis 168: feuA, yhfQ
- Mycobacterium tuberculosis H37Rv: fecB2, fecB
- Pseudomonas aeruginosa PAO1: PA2913
- Synechocystis sp. PCC 6803: sll1202

## Cross-references
- COG: COG0614
- TC: 3.A.1.14
